Organism: Homo sapiens

Regulation collected from pathway and interaction resources:
- HNF1B (Hepatocyte nuclear factor 1-beta) acts on [this gene product] [SPIKE; PMID 19487294]
- FOXP3 (Forkhead box protein P3) regulates transcription of [this gene product] [HTRIdb; PMID 20554955]
- hsa-miR-378a-3p targets the mRNA of [this gene product] [miRTarBase; PMID 32866261]
- hsa-miR-516a-3p targets the mRNA of [this gene product] [miRTarBase; PMID 21169410]
- hsa-miR-516a-5p targets the mRNA of [this gene product] [miRecords; PMID 21169410]

Intercellular roles and location: ecm, ecm regulator, extracellular, intracellular, receptor, secreted

Target: SULF1
Identifier: Q8IWU6
Protein name: Extracellular sulfatase Sulf-1